A KEGG ortholog group

[Reactions catalysed]
- Sirohydrochlorin + Cobalt ion <=> Cobalt-sirohydrochlorin + 2 H+ (R05807)
- Sirohydrochlorin + Nickel(2+) <=> Nickel-sirohydrochlorin + 2 H+ (R11626)

[Pathways]
- Porphyrin metabolism (map00860)
- Metabolic pathways (map01100)
- Biosynthesis of secondary metabolites (map01110)
- Microbial metabolism in diverse environments (map01120)
- Biosynthesis of cofactors (map01240)

[Modules]
- Coenzyme F430 biosynthesis, sirohydrochlorin => coenzyme F430 (M00836)
- Cobalamin biosynthesis, anaerobic, uroporphyrinogen III => sirohydrochlorin => cobyrinate a,c-diamide (M00924)

[Functional classification]
- Enzymes > 4. Lyases > 4.99  Other lyases > 4.99.1  Sole sub-subclass for lyases that do not belong in the other subclasses > 4.99.1.3  sirohydrochlorin cobaltochelatase
- Enzymes > 4. Lyases > 4.99  Other lyases > 4.99.1  Sole sub-subclass for lyases that do not belong in the other subclasses > 4.99.1.11  sirohydrochlorin nickelchelatase

This ortholog is sirohydrochlorin cobalto/nickelchelatase.
KEGG ortholog K22011
Symbol: cfbA
EC: 4.99.1.3, 4.99.1.11

[Cross-references]
- COG: COG2138
- GO: 0016852

[References]
- Zheng K et al. The biosynthetic pathway of coenzyme F430 in methanogenic and methanotrophic archaea. Science 354:339-342 (2016) doi:10.1126/science.aag2947
